Pathway figure: Virological mechanisms of immune evasion by EBV
Paper: T cell fate regulation in EBV-associated nasopharyngeal carcinoma (Review). Liuyang Zhang, et al. Oncol Rep. 2026 Jun;55(6). PMC13087864, F5
Candidate Homo sapiens genes, from OCR of the figure and alias matching: PDLIM7, CD274, FLNB, USO1, NXF1, SEC14L2, TAP1, TAP2, ABCB9, PDCD1, RPL17, CD8A, CD8B, NPC1, TGFB1, TGFB2, TGFB3, IL10, CCL20

Caption: Schematic diagram of the virological mechanisms of immune evasion by EBV. After EBV infection of NPC cells, immune evasion is achieved through multiple mechanisms that suppress antitumor immune responses. The molecular mechanisms include: i) Antigen presentation inhibition: EBV proteins (EBNA1, BNLF2a and BCRF1) block the function of MHC class I molecules and TAP transport, weakening the recognition capacity of CD8+ T cells. ii) Anti-apoptosis and CTL evasion: BHRF1 and LMP1 inhibit apoptosis (for example, by blocking Bax) or activate the NF-κB pathway, assisting tumor cells in evading CTL-mediated killing. iii) Induction of T cell exhaustion: LMP1 and BARTs mRNA upregulate the PD-L1/PD-1 signaling pathway, leading to T cell dysfunction. iv) Remodeling of the TIME: Through the secretion of factors such as IL-10, TGF-β and CCL20, EBV recruits Tregs and MDSCs, further suppressing T cell activity and creating an immunosuppressive microenvironment. EBV, Epstein-Barr virus; NPC, nasopharyngeal carcinoma; EBNA1, Epstein-Barr nuclear antigen 1; BNLF2a, BamN-terminal latent protein family member 2a; BCRF1, BamC-terminal reading frame 1; BHRF1, BamHI rightward reading frame 1; LMP1, latent membrane protein 1; BARTs, BamHI-A rightward transcripts; MHC-I, major histocompatibility complex class I; TAP, transporter associated with antigen processing; CTL, cytotoxic T lymphocyte; PD-L1, programmed cell death ligand 1; PD-1, programmed cell death protein 1; Treg cell, regulatory T cell; MDSCs, myeloid-derived suppressor cells; CCL20, C-C motif chemokine ligand 20; TIME, tumor immune microenvironment
